Flavonol-glucosyl-glucosyl-glucosides (cpd27085) in ModelSEED biochemistry

formula C33H31O18R9, charge 0; SMILES *c1c(*)c(*)c(-c2oc3c(*)c(*)c(*)c(*)c3c(=O)c2O[C@@H]2O[C@H](CO)[C@@H](O)[C@H](O)[C@H]2O[C@@H]2O[C@H](CO)[C@@H](O)[C@H](O)[C@H]2O[C@@H]2O[C@H](CO)[C@@H](O)[C@H](O)[C@H]2O)c(*)c1*

Synonyms: a flavonol 3-O-(beta-D-glucosyl-(1->2)-beta-D-glucosyl (1->2)-beta-D-glucoside); a flavonol 3-O-beta-D-glucosyl-(1->2)-beta-D-glucosyl-(1->2)-beta-D-glucoside; flavonol 3-O-beta-D-glucosyl-(1->2)-beta-D-glucosyl-(1->2)-beta-D-glucosides

MetaCyc Flavonol-glucosyl-glucosyl-glucosides; ChEBI 52143

Formed in:
- Flavonol-glucosyl-glucosides + UDP-GLUCOSE <=> UDP + H+ + Flavonol-glucosyl-glucosyl-glucosides (rxn17586, EC 2.4.1.240)
- UDP-glucose + Flavonol-glucosyl-glucosides <=> UDP + H+ + Flavonol-glucosyl-glucosyl-glucosides (rxn45472)
Consumed in:
- 4-Coumaroyl-CoA + Flavonol-glucosyl-glucosyl-glucosides <=> CoA + Flavonol-cumaroyl-glucosides (rxn17467, EC 2.3.1.173)
- Flavonol-glucosyl-glucosyl-glucosides + 4-coumaroyl-CoA <=> CoA + Flavonol-cumaroyl-glucosides (rxn49460)